ModelSEED biochemistry: reactions without an EC number (Primary Database) (part 95 of 108)

21104 reactions.

patellamide A precursor peptide lacking leader peptide <=> N-Terminal amino acid + prepatellamide A containing thiazoline residues
  unnamed reaction, rxn57755; MetaCyc RXN-21194
3-phosphoadenylylsulfate + curacin intermediate-[CurM pks] <=> Adenosine 3-5-bisphosphate + H+ + sulfated curacin intermediate-[CurM pks]
  unnamed reaction, rxn57756; MetaCyc RXN-23055
LTE4 <=> 11-trans leukotriene E4
  unnamed reaction, rxn57757; dG'0 0.0 +/- 0.0 kcal/mol (eQuilibrator); MetaCyc RXN-23437
myristoyl-D-asparaginyl-butan-2-aminyl-malonyl-1-aminocyclopropane-1-carboxyl-acetyl-[ClbI polyketide synthase] + glycyl-[ClbJ non-ribosomal peptide synthase] <=> H+ + myristoyl-D-asparaginyl-butan-2-aminyl-malonyl-1-aminocyclopropane-1-carboxyl-acetyl-glycyl-[ClbJ non-ribosomal peptide synthase] + a holo [ClbI polyketide synthase]
  unnamed reaction, rxn57758; MetaCyc RXN-21119
O2 + Reduced flavin + (14S)-HDoHE <=> H2O + H+ + Flavin + 14(S),21(R)-diHDoHE
  unnamed reaction, rxn57759; MetaCyc RXN-23022
H2O + CPD-12106 + a protein with LAXTG motif <=> Protein-With-N-Terminal-Gly + a protein with LAXT carboxyl end attached to a pentaglycine cross-bridge of peptidoglycan
  unnamed reaction, rxn57760; MetaCyc RXN-21068; not balanced as written (CPDFORMERROR)
leinamycin biosynthesis intermediate 2 <=> H2O + leinamycin biosynthesis intermediate 3
  unnamed reaction, rxn57761; MetaCyc RXN-22928
O2 + Reduced flavin + Cerberigenin <=> H2O + H+ + Flavin + gitoxigenin
  unnamed reaction, rxn57762; MetaCyc RXN-20962
GDP-L-colitose + alpha-D-Col-(1->3)-alpha-D-Glc-(1->4)-alpha-D-Gal-(1->3)-alpha-D-GlcNAc-PP-Und <=> GDP + H+ + alpha-D-Col-(1->3)-[alpha-D-Col-(1->6)-]-alpha-D-Glc-(1->4)-alpha-D-Gal-(1->3)-alpha-D-GlcNAc-PP-Und
  unnamed reaction, rxn57763; dG'0 -3.6 +/- 0.6 kcal/mol (eQuilibrator); MetaCyc RXN-21881
H+ + veratrole + a [Co(I) methoxylated-aromatic-compound-specific corrinoid protein] <=> Guaiacol + a [methyl-Co(III) methoxylated-aromatic-compound-specific corrinoid protein]
  unnamed reaction, rxn57764; MetaCyc RXN-22573; not balanced as written (MI:-:-1)
2 S-Adenosyl-L-methionine + a malonyl-[BryP acyl-carrier protein] + a (2E,5Z,7S,8E,13E,15S,17R,18R)-7,15,17,18-tetrahydroxy-5,13-bis(2-methoxy-2-oxoethylidene)-10,10-dimethyl-11-oxononadeca-2,8-dienoyl-[BryC PKS] <=> CO2 + 2 S-Adenosyl-homocysteine + H+ + a holo [BryP acyl-carrier protein] + a 4-[(4Z)-4-(2-methoxy-2-oxoethylidene)-6-[(1E,6E)-8-methoxy-3,3-dimethyl-4,8-dioxo-6-[(2S,4R,5R)-2,4,5-trihydroxyhexyl]octa-1,6-dien-1-yl]oxan-2-yl]-2,2-dimethyl-3-oxobutanoyl-[BryC PKS]
  unnamed reaction, rxn57765; MetaCyc RXN-20474
ATP + L-Proline + a holo-[RedO prolyl-carrier protein] <=> PPi + AMP + an L-prolyl-[RedO prolyl-carrier protein]
  unnamed reaction, rxn57766; MetaCyc RXN1A0-6104
L-Arginine + (4E,6E,9S,10E)-12-guanidino-9-hydroxy-10-methyl-3-oxododeca-4,6,10-trienoyl-[CyrF PKS] <=> Ornithine + Polyketide-ACP-Proteins + desulfo-7-deoxycylindrospermopsin
  unnamed reaction, rxn57767; MetaCyc RXN-20450
Protein-Dithiols + an [oxidized DsbA protein] <=> Protein-Disulfides + a [reduced DsbA protein]
  unnamed reaction, rxn57768; MetaCyc RXN0-7310
2 4,6-pyruvoyl-beta-D-Glc-(1->3)-6-O-succinoyl-beta-D-Glc-(1->3)-beta-D-Glc-(1->6)-beta-D-Glc-(1->6)-beta-D-Glc-(1->4)-6-O-acetyl-beta-D-Glc-(1->4)-beta-D-Glc-(1->3)-alpha-D-Gal-PP-Und <=> H+ + Bactoprenyl diphosphate + succinoglycan
  unnamed reaction, rxn57769; MetaCyc RXN-22295; not balanced as written (MI:C:58/H:89/O:46/R:1|CI:-2)
ATP + AHBA + Polyketide-ACP-Proteins <=> PPi + AMP + a 3-amino-5-hydroxybenzoyl-[naphthomycin PKS]
  unnamed reaction, rxn57770; MetaCyc RXN-20309
6 NADPH + 12 H+ + Malonyl-CoA + 6 D-methylmalonyl-CoA + 7-(5-amino-3,6-dioxocyclohexa-1,4-dien-1-yl)-7-hydroxy-2,6-dimethyl-3,5-dioxoheptanoyl-[streptovaricin PKS] <=> 3 H2O + 6 NADP + 7 CoA + 7 CO2 + an undecaketide-[streptovaricin-PKS]
  unnamed reaction, rxn57771; MetaCyc RXN-20272
H2O + 2 ATP + Donor-H2 + L-1-PHOSPHATIDYL-ETHANOLAMINE <=> 2 ADP + 2 Phosphate + 2 H+ + Acceptor + Alkyl-enyl-acyl-gly-P-EtOH-amines
  unnamed reaction, rxn57772; MetaCyc RXN-22836; not balanced as written (CPDFORMERROR)
NAD + L-Lyxitol <=> NADH + H+ + L-ARABINOSE
  unnamed reaction, rxn57773; dG'0 6.9 +/- 0.3 kcal/mol (eQuilibrator); MetaCyc RXN-14102
8 H2O + 8 ATP + Ethyne + 4 Reduced-ferredoxins <=> 8 ADP + 8 Phosphate + 4 H+ + Ethylene + H2 + 4 Oxidized-ferredoxins
  unnamed reaction, rxn57774; MetaCyc RXN-20190
NAD + Reduced-PrdC-Proteins <=> NADH + 2 H+ + Oxidized-PrdC-Proteins
  unnamed reaction, rxn57775; MetaCyc RXN-20164
H2O + O2 + Arachidonate => 8-Isoprostane
  unnamed reaction, rxn57776; MetaCyc RXN-23417
H2O + H+ + a dimethylarsenite-[arsenite methyltransferase] <=> DMAIII + an [arsenite methyltransferase]
  unnamed reaction, rxn57777; MetaCyc RXN-22335
a (3R)-3-hydroxypimeloyl-[acp] <=> H2O + a 2-enoyl-pimeloyl-[acp]
  unnamed reaction, rxn57778; MetaCyc RXN-22025
H+ + Malonyl-CoA + an icosanoyl-[acp domain within a fatty acid synthase] <=> CoA + CO2 + a 3-oxodocosanoyl-[acp domain within a fatty acid synthase]
  unnamed reaction, rxn57779; MetaCyc RXN-21723
NAD + a 12-methyltridecanoyl-[acp] <=> NADH + H+ + a (2E)-12-methyltridec-2-enoyl-[acp]
  unnamed reaction, rxn57780; MetaCyc RXN-21699
NADP + a (3R)-3-hydroxyacyl-[acp domain within a fatty acid synthase] <=> NADPH + H+ + a 3-oxoacyl-[acp domain within a fatty acid synthase]
  unnamed reaction, rxn57781; MetaCyc RXN66-645
a (3R)-3-hydroxy-6-methylheptanoyl-[acp] <=> H2O + a (2E)-6-methylhept-2-enoyl-[acp]
  unnamed reaction, rxn57782; MetaCyc RXN-21682
Red-Thioredoxin + prostaglandin H3 <=> Prostaglandin F3alpha + Ox-Thioredoxin
  unnamed reaction, rxn57783; MetaCyc RXN-23482
NADP + a decanoyl-[acp domain within a fatty acid synthase] <=> NADPH + H+ + a (2E)-dec-2-enoyl-[acp domain within a fatty acid synthase]
  unnamed reaction, rxn57784; MetaCyc RXN66-629
NADP + a (3R)-3-hydroxy-13-methyltetradecanoyl-[acp] <=> NADPH + H+ + a 13-methyl-3-oxotetradecanoyl-[acp]
  unnamed reaction, rxn57785; MetaCyc RXN-21665
2,3-dihydroxybenzoyl-[MxcF aryl-carrier protein] + N6-(2,3-dihydsroxybenzoyl)-L-lysyl-[MxcG non-ribosomal peptide synthase] <=> H+ + a holo-[MxcF aryl-carrier protein] + N1,N6-(di-2,3-dihydroxybenzoyl)-L-lysyl-[MxcG non-ribosomal peptide synthase]
  unnamed reaction, rxn57786; MetaCyc RXN-23312
H+ + Methanol + alpha3-methoxyxanthommatin <=> H2O + alpha3,alpha11-dimethoxyxanthommatin
  unnamed reaction, rxn57787; MetaCyc RXN-22277
Acetyl-CoA + a holo-[acyl carrier protein] domain within a fatty acid synthase <=> CoA + an acetyl-[acp domain within a fatty acid synthase]
  unnamed reaction, rxn57788; MetaCyc RXN66-610
Malonyl-acyl-carrierprotein- + a 5-methylhexanoyl-[acp] <=> CO2 + ACP + a 7-methyl-3-oxooctanoyl-[acp]
  unnamed reaction, rxn57789; MetaCyc RXN-21649
ATP + Protein-L-serines <=> PPi + 3-O-adenylyl-L-serine residue
  unnamed reaction, rxn57790; MetaCyc RXN-23254
NAD + 2-dehydro-3-deoxy-L-arabinonate <=> NADH + H+ + (4S)-5-Hydroxy-2,4-dioxopentanoate
  unnamed reaction, rxn57791; dG'0 6.3 +/- 0.3 kcal/mol (eQuilibrator); MetaCyc RXN-22814
H+ + Malonyl-CoA + a palmitoyl-[acp domain within a fatty acid synthase] <=> CoA + CO2 + a 3-oxooctadecanoyl-[acp domain within a fatty acid synthase]
  unnamed reaction, rxn57792; MetaCyc RXN3O-1803
3-phosphoadenylylsulfate + chondroitin-[core protein] <=> Adenosine 3-5-bisphosphate + H+ + Chondroitin-sulfate-GlcA2S
  unnamed reaction, rxn57793; MetaCyc RXN-11560; not balanced as written (MI:H:-1/O:3/S:1|CI:-1)
NAD + a (12S)-12-methyltetradecanoyl-[acp] <=> NADH + H+ + a (2E,12S)-12-methyltetradec-2-enoyl-[acp]
  unnamed reaction, rxn57794; MetaCyc RXN-21633
NADPH + H+ + antimycin intermediate 1-[AntC non-ribosomal peptide synthase] + pyruvoyl-[AntC non-ribosomal peptide synthase] <=> NADP + an [AntC non-ribosomal peptide synthase] + antimycin intermediate 2-[AntC non-ribosomal peptide synthase]
  unnamed reaction, rxn57795; MetaCyc RXN-23202
Malonyl-CoA + a RedL polyketide synthase <=> CoA + Malonyl-acyl-carrierprotein-
  unnamed reaction, rxn57796; MetaCyc RXN1UA-7906; not balanced as written (MI:C:-3/H:-3/N:-1/O:-1/R:-1|CI:-1)
H2O + Limonene + Acceptor <=> Perillyl alcohol + Donor-H2
  unnamed reaction, rxn57797; MetaCyc RXN-20138; not balanced as written (CPDFORMERROR)
NAD + a (4S)-4-methylhexanoyl-[acp] <=> NADH + H+ + a (2E,4S)-4-methylhex-2-enoyl-[acp]
  unnamed reaction, rxn57798; MetaCyc RXN-21616
NADPH + 2 H+ + Malonyl-CoA + (4S)-3,5,9-trihydroxy-4-methylundecanoyl-[SpnC polyketide synthase] + a holo [SpnD polyketide synthase] <=> H2O + NADP + CoA + CO2 + (6S)-5,7,11-trihydroxy-6-methyl-tridec-2-enoyl-[SpnD polyketide synthase] + a holo [SpnC polyketide synthase]
  unnamed reaction, rxn57799; MetaCyc RXN-23108
Acetyl-CoA + 2-deoxy-3-dehydro-D-ribonate <=> Acetoacetate + D-glyceroyl-CoA
  unnamed reaction, rxn57800; dG'0 -3.7 +/- 0.6 kcal/mol (eQuilibrator); MetaCyc RXN-20664
cytidylyl molybdenum cofactor (trioxo) + a cytidylyl molybdenum cofactor chaperone <=> (nothing)
  unnamed reaction, rxn57801; MetaCyc RXN-21561; not balanced as written (CPDFORMERROR)
(L-tryrosyl)adenylate + a holo-[L-tyrosyl-carrier protein] <=> AMP + H+ + an L-tyrosyl-[L-tyrosyl-carrier protein]
  unnamed reaction, rxn57802; MetaCyc RXN-23089
NADPH + O2 + H+ + EF-P-lysyl-lysine <=> H2O + NADP + EF-P-lysyl-hydroxylysine
  unnamed reaction, rxn57803; MetaCyc RXN0-7000
O2 + 2 H+ + 2 Reduced-ferredoxins + a dec-9-enoyl-[acyl-carrier protein] <=> 2 H2O + 2 Oxidized-ferredoxins + a dec-9-ynoyl-[acyl-carrier protein]
  unnamed reaction, rxn57804; MetaCyc RXN-21397
NAD + (3S)-3,4-dihydroxybutanoyl-CoA <=> NADH + H+ + 4-hydroxy-3-oxobutanoyl-CoA
  unnamed reaction, rxn57805; dG'0 6.4 +/- 0.3 kcal/mol (eQuilibrator); MetaCyc RXN-21224
Malonyl-CoA + a holo ACP domain within [AprA PKS] <=> CoA + malonyl-[ACP domain within AprA PKS]
  unnamed reaction, rxn57806; MetaCyc RXN-23072
Ceramides + L-1-phosphatidyl-inositols <=> 1,2-Diacyl-sn-glycerol + an inositol-1-phosphoceramide
  unnamed reaction, rxn57807; MetaCyc RXN-21845
NADPH + S-Adenosyl-L-methionine + H+ + Malonyl-CoA + curacin intermediate-[CurK pks] + a holo acp domain within [CurL pks] <=> NADP + CoA + CO2 + S-Adenosyl-homocysteine + curacin intermediate-[CurL pks] + a holo acp domain within [CurK pks]
  unnamed reaction, rxn57808; MetaCyc RXN-23052
NADPH + 2 H+ + Malonyl-CoA + curacin intermediate-[CurH pks] + a holo acp domain within [CurI pks] <=> NADP + CoA + CO2 + curacin intermediate-[CurI pks] + a holo acp domain within [CurH pks]
  unnamed reaction, rxn57809; MetaCyc RXN-23049
H+ + Malonyl-CoA + a holo [ClbI polyketide synthase] + myristoyl-D-asparaginyl-butan-2-aminyl-malonyl-1-aminocyclopropane-1-carboxyl-[ClbH non-ribosomal peptide synthase] <=> CoA + CO2 + a holo [ClbH non-ribosomal peptide synthase]
  unnamed reaction, rxn57810; MetaCyc RXN-21116; not balanced as written (MI:C:-45/H:-76/N:-7/O:-15/P:-1/R:-2/S:-1)
Amino-Acids-20 + PCTR1 <=> 5-L-GLUTAMYL-L-AMINO-ACID + PCTR2
  unnamed reaction, rxn57811; MetaCyc RXN-23012
H2O + P. gingivalis Kdo2-lipid A (penta-acylated, bis-phosphorylated) <=> Phosphate + P. gingivalis Kdo2-lipid A (penta-acylated, 1-dephosphorylated)
  unnamed reaction, rxn57812; dG'0 -2.1 +/- 0.4 kcal/mol (eQuilibrator); MetaCyc RXN-22261
THF-GLU-N + a [methyl-Co(III) glycine betaine-specific corrinoid protein] <=> H+ + a [Co(I) glycine betaine-specific corrinoid protein]
  unnamed reaction, rxn57813; MetaCyc RXN-21058; not balanced as written (MI:-:1/C:-20/H:-23/N:-7/O:-5/R:-1|CI:1)
H2O + Propanoyl-ACP + leinamycin biosynthesis intermediate 1 <=> H+ + ACP + leinamycin biosynthesis intermediate 2
  unnamed reaction, rxn57814; MetaCyc RXN-22925; not balanced as written (MI:C:-3/H:-4/N:-1/O:-1/R:-1|CI:-2)
O2 + fructoselysine => H2O2 + H+ + (2S,6E)-2-amino-6-{[(3S,4R,5R)-3,4,5,6-tetrahydroxy-2-oxohexyl]imino}hexanoate
  unnamed reaction, rxn57815; MetaCyc RXN-22798
O2 + 3beta-Hydroxy-5beta-pregnane-20-one + Reduced flavin <=> H2O + H+ + Flavin + 5beta-pregnane-3beta,14beta-diol-20-one
  unnamed reaction, rxn57816; MetaCyc RXN-20955
H2O + 2 3-methylorsellinoyl-[pks] <=> H+ + 2 Polyketide-ACP-Proteins + 4-O-demethylbarbatate
  unnamed reaction, rxn57817; MetaCyc RXN-22752
UDP-N-acetylglucosamine + (R)-3-Hydroxydecanoyl-[acyl-carrier protein] <=> ACP + UDP-3-O-[(3R)-3-hydroxydecanoyl]-N-acetyl-alpha-D-glucosamine
  unnamed reaction, rxn57818; MetaCyc RXN-20789
Glycine + a crotonyl-[acp] <=> an (R)-3-[(carboxylmethyl)amino]butanoyl-[acp]
  unnamed reaction, rxn57819; MetaCyc RXN-22661
S-Adenosyl-L-methionine + L-Tyrosine <=> S-Adenosyl-homocysteine + H+ + 4-methoxy-L-phenylalanine
  unnamed reaction, rxn57820; MetaCyc RXN-23362
ferroheme o => H2O + ferroheme oT
  unnamed reaction, rxn57821; MetaCyc RXN-20647
NADPH + S-Adenosyl-L-methionine + Acetyl-CoA + 2 H+ + 2 a malonyl-[PedD acyl-carrier protein] + a holo [PedI polyketide synthase] <=> NADP + CoA + 2 CO2 + S-Adenosyl-homocysteine + 2 a holo [PedD acyl-carrier protein] + (4S,5R)-5-hydroxy-4-methyl-3-oxohexanoyl-[PedI polyketide synthase]
  unnamed reaction, rxn57822; MetaCyc RXN-20493
S-Adenosyl-L-methionine + a (6E,11E,13S,15R,16R)-3-acetyl-5,13,15,16-tetrahydroxy-11-(2-methoxy-2-oxoethylidene)-8,8-dimethyl-9-oxoheptadec-2,6-dienoyl-[BryB polyketide synthase] <=> S-Adenosyl-homocysteine + a (6E,11E,13S,15R,16R)-3-methylacetyl-5,13,15,16-tetrahydroxy-11-(2-methoxy-2-oxoethylidene)-8,8-dimethyl-9-oxoheptadec-2,6-dienoyl-[BryB polyketide synthase]
  unnamed reaction, rxn57823; MetaCyc RXN-20471
Malonyl-CoA + an [MbtD non-ribosomal peptide synthase] <=> CoA + a malonyl-[MbtD non-ribosomal peptide synthase]
  unnamed reaction, rxn57824; MetaCyc RXN185E-16
ATP + AHBA + Polyketide-ACP-Proteins <=> PPi + AMP + 3-amino-5-hydroxybenzoyl-[ansatrienin PKS]
  unnamed reaction, rxn57825; MetaCyc RXN-20329
(2S)-4-(prop-1-en-1-yl)-2,3-dihydro-1H-pyrrole-2-carboxylate <=> H+ + (2S)-4-propylidene-2,3-dihydropyrrole-2-carboxylate
  unnamed reaction, rxn57826; MetaCyc RXN-21206
Acceptor + a 7-(3-amino-2,5-dihydroxyphenyl)-7-hydroxy-2,6-dimethyl-3,5-dioxoheptanoyl-[naphthomycin PKS] <=> Donor-H2 + a 7-(5-amino-3,6-dioxocyclohexa-1,4-dien-1-yl)-7-hydroxy-2,6-dimethyl-3,5-dioxoheptanoyl-[naphthomycin PKS]
  unnamed reaction, rxn57827; MetaCyc RXN-20306; not balanced as written (CPDFORMERROR)
O2 + 2 H+ + Cycloartenol + 2 FERROCYTOCHROME-B5 <=> H2O + 2 FERRICYTOCHROME-B5 + (3beta,9beta)-4alpha-demethyl-4alpha-methylhydroxy-9,19-cyclolanost-24-en-3-ol
  unnamed reaction, rxn57828; MetaCyc RXN-21826
NADPH + 4 H+ + Malonyl-CoA + 2 D-methylmalonyl-CoA + 3-amino-5-hydroxybenzoyl-[streptovaricin PKS] <=> NADP + 3 CoA + 3 CO2 + a tetraketide-[streptovaricin PKS]
  unnamed reaction, rxn57829; MetaCyc RXN-20269
O2 + Reduced flavin + 8beta-hydroxy germacrene A acid <=> H2O + H+ + Flavin + 6alpha,8beta-hydroxygermacra-1(10),4,11(13)-trien-12-oate
  unnamed reaction, rxn57830; MetaCyc RXN-20052
H+ + 4-Anisic acid + a [Co(I) methoxylated-aromatic-compound-specific corrinoid protein] <=> 4-Hydroxybenzoate + a [methyl-Co(III) methoxylated-aromatic-compound-specific corrinoid protein]
  unnamed reaction, rxn57831; MetaCyc RXN-22564; not balanced as written (MI:-:-1)
H2O + UDP-2-N-[(3R)-3-hydroxy-16-methylhexadecanoyl]-3-O-[(3R)-3-hydroxyhexadecanoyl]-alpha-D-glucosamine => 2 H+ + UMP + lipid X (P. gingivalis)
  unnamed reaction, rxn57832; MetaCyc RXN-22239
arsenic triglutathione + an [arsenite methyltransferase] <=> 3 GSH + 3 H+ + an arsenite-[arsenite methyltransferase]
  unnamed reaction, rxn57833; MetaCyc RXN-22332
L-Valine + D-Glucose <=> H2O + N-(1-deoxy-D-fructos-1-yl)-L-valine
  unnamed reaction, rxn57834; MetaCyc RXN-22775
NAD + H+ + 2 a reduced flavorubredoxin <=> NADH + 2 an oxidized flavorubredoxin
  unnamed reaction, rxn57835; MetaCyc RXN-22001
NADP + a (3R)-3-hydroxyicosanoyl-[acp domain within a fatty acid synthase] <=> NADPH + H+ + a 3-oxoicosanoyl-[acp domain within a fatty acid synthase]
  unnamed reaction, rxn57836; MetaCyc RXN-21720
Acceptor + peniprequinolone <=> Donor-H2 + yaequinolone E
  unnamed reaction, rxn57837; MetaCyc RXN-23345; not balanced as written (CPDFORMERROR)
H2 + 2 an oxidized type I cytochrome c3 <=> 2 H+ + 2 a reduced type I cytochrome c3
  unnamed reaction, rxn57838; MetaCyc CYTOCHROME-C3-HYDROGENASE-RXN
O2 + 2-Oxoglutarate + Rubisco-trimethylated-lysine <=> CO2 + Succinate + Formaldehyde + Protein N6,N6-dimethyl-L-lysine
  unnamed reaction, rxn57839; MetaCyc RXN-20622, RXN-20623, RXN-20624, RXN-20625, RXN-20626, RXN-20627
Malonyl-acyl-carrierprotein- + an 10-methylundecanoyl-[acp] <=> CO2 + ACP + a 12-methyl-3-oxotridecanoyl-[acp]
  unnamed reaction, rxn57840; MetaCyc RXN-21695
NADP + a palmitoyl-[acp domain within a fatty acid synthase] <=> NADPH + H+ + a (2E)-hexadec-2-enoyl-[acp domain within a fatty acid synthase]
  unnamed reaction, rxn57841; MetaCyc RXN66-642
NADP + a 5-methylhexanoyl-[acp] <=> NADPH + H+ + a (2E)-4-methylpent-2-enoyl-[acp]
  unnamed reaction, rxn57842; MetaCyc RXN-21679
2-aminobenzoyl-AMP + an [aryl-carrier-protein] domain within AnaPS NRPS <=> AMP + H+ + anthraniloyl-[AnaPS NRPS]
  unnamed reaction, rxn57843; MetaCyc RXN-23390
ATP + an L-amino acyl-L-cysteinyl dipeptide residue <=> ADP + Phosphate + H+ + (1S,4R)-2-(C-substituted-aminomethyl)-4-acyl-2-thiazoline residue
  unnamed reaction, rxn57844; MetaCyc RXN-21181
H+ + Malonyl-CoA + an octanoyl-[acp domain within a fatty acid synthase] <=> CoA + CO2 + a 3-oxodecanoyl-[acp domain within a fatty acid synthase]
  unnamed reaction, rxn57845; MetaCyc RXN66-626
NAD + an 11-methyldodecanoyl-[acp] <=> NADH + H+ + a (2E)-11-methyldodec-2-enoyl-[acp]
  unnamed reaction, rxn57846; MetaCyc RXN-21662
H2O + 2-[(3Z)-indol-3-ylidene]acetaldehyde => 3-Indoleglycolaldehyde
  unnamed reaction, rxn57847; MetaCyc RXN-21803
a (3R)-3-hydroxy-5-methylhexanoyl-[acp] <=> H2O + a (2E)-5-methylhex-2-enoyl-[acp]
  unnamed reaction, rxn57848; MetaCyc RXN-21646
35-Di-OH-MA-SibE-Proteins + (2S)-4-propylidenepyrrolidine-2-carboxy-[SibD non-ribosomal peptide synthase] <=> ACP + (2S)-1-(2-amino-3,5-dihydroxy-4-methylbenzoyl)-4-propylidenepyrrolidine-2-carboxy-[SibD non-ribosomal peptide synthase]
  unnamed reaction, rxn57849; MetaCyc RXN-23242; not balanced as written (MI:C:-3/H:-4/N:-1/O:-1/R:-1|CI:-2)
ATP + Glycine + an [AlmF glycyl-carrier protein] <=> PPi + AMP
  unnamed reaction, rxn57850; MetaCyc RXN2G6Z-24; not balanced as written (MI:C:-16/H:-30/N:-4/O:-9/P:-1/R:-2/S:-1|CI:-1)
Malonyl-acyl-carrierprotein- + a (10S)-10-methyldodecanoyl-[acp] <=> CO2 + ACP + a (12S)-12-methyl-3-oxotetradecanoyl-[acp]
  unnamed reaction, rxn57851; MetaCyc RXN-21629
O2 + Linoleate + Reduced flavin <=> H2O + H+ + Flavin + 9,10-epoxy-12-cis-octadecenoate
  unnamed reaction, rxn57852; MetaCyc RXN-22221
H+ + 2-Methylbutyryl-CoA + Malonyl-acyl-carrierprotein- <=> CoA + CO2 + a (4S)-4-methyl-3-oxohhexanoyl-[acp]
  unnamed reaction, rxn57853; MetaCyc RXN-21612; not balanced as written (MI:C:3/H:3/N:1/O:1/R:1|CI:1)
2 NADPH + 3 H+ + Malonyl-CoA + 3-hydroxy-pentanoyl-[SpnA polyketide synthase] + a holo [SpnB polyketide synthase] <=> H2O + 2 NADP + CoA + CO2 + 5-hydroxy-heptanoyl-[SpnB polyketide synthase] + a holo [SpnA polyketide synthase]
  unnamed reaction, rxn57854; MetaCyc RXN-23105
O2 + Reduced flavin + proatranorin I <=> H2O + H+ + Flavin + proatranorin IV
  unnamed reaction, rxn57855; MetaCyc RXN-22757
H2O + CuII-phytate + a CoxF protein <=> Phosphate + D-myo-inositol-pentakisphosphates + [CoxF]-bound-Cu2+
  unnamed reaction, rxn57856; MetaCyc RXN-21552; not balanced as written (CPDFORMERROR)
ATP + L-Tyrosine + a holo-PCPI domain within [AprJ NRPS] <=> PPi + AMP + tyrosyl-[PCPI domain within AprJ NRPS]
  unnamed reaction, rxn57857; MetaCyc RXN-23086
H2O + an ssDNA with an apurinic/apyrimidinic site <=> 5-phosphooligonucleotides
  unnamed reaction, rxn57858; MetaCyc 3.1.21.2-RXN; not balanced as written (MI:H:-3/O:-2|CI:-1)
cis-Aconitate + FADH2 => FAD + tricarballylate
  unnamed reaction, rxn57859; MetaCyc RXN-20071
ACP + (D-alanyl)adenylate <=> AMP + H+ + a D-alanyl-[D-alanyl carrier protein]
  unnamed reaction, rxn57860; MetaCyc RXN-18012; not balanced as written (MI:C:3/H:4/N:1/O:1/R:1|CI:2)
beta-C-phycoerythrins-PEB84 <=> (3Z)-Phycoerythrobilin + L-Cysteine-Desulfurases
  unnamed reaction, rxn57861; MetaCyc RXN-21358
NADP + an L-cysteinyl-[PCP2 domain within HctF NRPS] + hectochlorin intermediate-[HctF NRPS] 1 <=> H2O + NADPH + 2 H+ + a holo PCP2 domain within [HctE NRPS] + hectochlorin intermediate-[HctF NRPS] 2
  unnamed reaction, rxn57862; MetaCyc RXN-23066
microcin C intermediate 1 => AMP + H+ + microcin C intermediate 2
  unnamed reaction, rxn57863; MetaCyc RXN-23325
aminomalonyl-[ClbO polyketide synthase] + myristoyl-D-asparaginyl-butan-2-aminyl-malonyl-1-aminocyclopropane-1-carboxyl-acetyl-aminomethyl-1,3-thiazole-4-carboxy-2-(aminomethyl)-1,3-thiazole-4-carboxyl-[ClbK polyketide synthase] <=> CO2 + myristoyl-D-asparaginyl-butan-2-aminyl-malonyl-1-aminocyclopropane-1-carboxyl-acetyl-aminomethyl-1,3-thiazole-4-carboxy-2-(aminomethyl)-1,3-thiazole-4-carboxyl-glycyl-[ClbO polyketide synthase] + a holo [ClbK polyketide synthase]
  unnamed reaction, rxn57864; MetaCyc RXN-21130
CPD-12087 + a (1R,2S)-2-methylcyclopropane-1-carboxyl-ACPI domain within [CurA pks] <=> H2O + H+ + a holo ACPI domain within [CurA pks] + a 2-[(1R,2S)-2-methylcyclopropyl]-4,5-dihydro-1,3-thiazole-4-carboxyl--[L-cysteinyl-carrier protein]
  unnamed reaction, rxn57865; MetaCyc RXN-23045
myristoyl-D-asparaginyl-butan-2-aminyl-malonyl-[ClbC polyketide synthase] + S-adenosyl-L-methionyl-[ClbH non-ribosomal peptide synthase] <=> H+ + myristoyl-D-asparaginyl-butan-2-aminyl-malonyl-SAM-[ClbH non-ribosomal peptide synthase] + a holo [ClbB polyketide synthase]
  unnamed reaction, rxn57866; MetaCyc RXN-21112
O2 + H+ + 2 FERROCYTOCHROME-B5 + 4alpha-formyl-5alpha-cholest-7-en-3beta-ol <=> H2O + 3beta-Hydroxy-5alpha-cholest-7-ene-4alpha-carboxylate + 2 FERRICYTOCHROME-B5
  unnamed reaction, rxn57867; MetaCyc RXN-21164
NAD + H+ + Lipoyl-Protein-N6-lipoyllysine <=> BCCP-monomers + O-lipoyl-ADP-ribose nicotinamide
  unnamed reaction, rxn57868; MetaCyc RXN-22964
CoA + H+ + a (3R)-3-hydroxynonanoyl-[acp] <=> ACP + (3R)-hydroxy-nonanoyl-CoA
  unnamed reaction, rxn57869; MetaCyc RXN-21037; not balanced as written (CI:-1)
(S-adenosyl-L-methionyl)adenylate + a holo-[S-adenosyl-L-methionyl-carrier protein] <=> AMP + H+ + an S-adenosyl-L-methionine-[ S-adenosyl-L-methionyl-carrier protein]
  unnamed reaction, rxn57870; MetaCyc RXN-22922
a long-chain (3S)-3-hydroxy-2-methylacyl-CoA <=> H2O + a long-chain (2E)-2-methyl-2-enoyl-CoA
  unnamed reaction, rxn57871; MetaCyc RXN-21781
C15812 + Adenylated-ThiS-Proteins + Donor-H2 <=> AMP + 2 H+ + Acceptor + L-Cysteine-Desulfurases + a thiocarboxylated-[ThiS sulfur-carrier protein]
  unnamed reaction, rxn57872; MetaCyc RXN-12621; not balanced as written (CPDFORMERROR)
Dihydropteroate + FADH2 => FAD + tetrahydropteroate
  unnamed reaction, rxn57873; MetaCyc RXN2DNV-42
Carboxyadenylated-MPT-synthases + Donor-H2 + Persulfurated-L-cysteine-desulfurases <=> AMP + H+ + Acceptor + L-Cysteine-Desulfurases + Thiocarboxylated-MPT-synthases
  unnamed reaction, rxn57874; MetaCyc RXN-12473; not balanced as written (CPDFORMERROR)
NADPH + O2 + H+ + strcoa => 2 H2O + NADP + cis-octadec-9-enoyl-coa
  unnamed reaction, rxn57875; MetaCyc RXN-20779
H+ + Acceptor + [NiFe]-hydrogenase Ni-R state <=> RH + [NiFe]-hydrogenase Ni-C state
  unnamed reaction, rxn57876; MetaCyc RXN-22652; not balanced as written (CPDFORMERROR)
NADPH + 2 H+ + a malonyl-[PedD acyl-carrier protein] + a (2E,5R,7S)-5,7-dihydroxy-8-{2-[(2R,5R,6R)-2-hydroxy-5,6-dimethyl-4-methylideneoxan-2-yl]acetamido}-4,4-dimethyloct-2-enoyl-[PedF polyketide synthase] <=> NADP + CO2 + a holo [PedD acyl-carrier protein] + a (3S)-3-hydroxy-4-[(4R,6S)-4-hydroxy-6-({2-[(2R,5R,6R)-2-hydroxy-5,6-dimethyl-4-methylideneoxan-2-yl]acetamido}methyl)-3,3-dimethyloxan-2-yl]butanoyl-[PedF polyketide synthase]
  unnamed reaction, rxn57877; MetaCyc RXN-20488
O2 + H+ + 2 FERROCYTOCHROME-B5 + (24E)-4alpha-formyl-stigmasta-7,24(241)-dien-3beta-ol <=> H2O + 2 FERRICYTOCHROME-B5 + (24E)-4alpha-carboxy-stigmasta-7,24(241)-dien-3beta-ol
  unnamed reaction, rxn57878; MetaCyc RXN-22202
NADH + H+ + 6,8-dihydroxypurine => H2O + NAD + 8-hydroxypurine
  unnamed reaction, rxn57879; dG'0 -7.0 +/- 0.5 kcal/mol (eQuilibrator); MetaCyc RXN-8754
2 NADPH + 2 S-Adenosyl-L-methionine + 4 H+ + a (3E,5S,7R,8R)-5,7,8-trihydroxy-3-(2-methoxy-2-oxoethylidene)nonanoyl-[BryA polyketide synthase] + a holo [BryB polyketide synthase] + 4 a malonyl-[BryP acyl-carrier protein] <=> H2O + 2 NADP + 4 CO2 + 2 S-Adenosyl-homocysteine + a holo [BryA polyketide synthase] + 4 a holo [BryP acyl-carrier protein]
  unnamed reaction, rxn57880; MetaCyc RXN-20468; not balanced as written (MI:C:-36/H:-58/N:-3/O:-17/P:-1/R:-2/S:-1)
S-Adenosyl-L-methionine + 4-O-demethylgrayanate <=> S-Adenosyl-homocysteine + H+ + grayanate
  unnamed reaction, rxn57881; MetaCyc RXN-22732
O2 + 2-Oxoglutarate + Protein-L-Asparagine <=> CO2 + Succinate + (3S)-3-hydroxy-L-asparagine residue
  unnamed reaction, rxn57882; MetaCyc RXN-11321
H+ + Glycerone + PTSH-PHOSPHORYLATED <=> Glycerone-phosphate + Protein-Histidines
  unnamed reaction, rxn57883; MetaCyc RXN0-7169
H2O + Single-Stranded-DNAs <=> 2 Deoxy-Ribonucleoside-Monophosphates
  unnamed reaction, rxn57884; MetaCyc 3.1.11.4-RXN; not balanced as written (MI:C:-5/H:-7/O:-8/P:-2/R:-3)
O2 + 2 H+ + 2 Reduced-ferredoxins + chaxamycin A <=> H2O + 2 Oxidized-ferredoxins + chaxamycin C
  unnamed reaction, rxn57885; MetaCyc RXN-20292
H+ + an undecaketide-[streptovaricin-PKS] <=> Polyketide-ACP-Proteins + prostreptovaricin
  unnamed reaction, rxn57886; MetaCyc RXN-20258
NADPH + O2 + H+ + 5-aminobenzene-1,3-diol => H2O + NADP + 6-aminobenzene-1,2,4-triol
  unnamed reaction, rxn57887; MetaCyc RXN-23297
H4MPT + a [methyl-Co(III) methoxylated-aromatic-compound-specific corrinoid protein] <=> H+ + a [Co(I) methoxylated-aromatic-compound-specific corrinoid protein]
  unnamed reaction, rxn57888; MetaCyc RXN-22560; not balanced as written (MI:-:1/C:-31/H:-44/N:-6/O:-16/P:-1|CI:3)
(5S,6E,8Z,11Z,13E,15R)-5-hydroperoxy-15-hydroxyicosa-6,8,11,13-tetraenoate => H2O + (7E,9E,11Z,13E,15R)-(5S,6S)-5,6-epoxyicosa-15-hydroxy-7,9,11,13-tetraenoate
  unnamed reaction, rxn57889; MetaCyc RXN-20581
H2O + digiproside <=> D-Fucose + Cerberigenin
  unnamed reaction, rxn57890; dG'0 -3.1 +/- 0.5 kcal/mol (eQuilibrator); MetaCyc RXN-9826
ATP + AHBA + an ansamycin polyketide synthase <=> PPi + AMP + Amino-Hydroxybenzoyl-Acps
  unnamed reaction, rxn57892; MetaCyc RXN-9593
2 (Chol-P-GalNAc)-(Chol-P-GalNAc)-(Rib-ol)-P-Glc-AATGal-PP-undecaprenol <=> H+ + Bactoprenyl diphosphate + CPD-19329
  unnamed reaction, rxn57893; MetaCyc RXN-18048; not balanced as written (MI:H:-1/R:1)
H+ + Palmitoyl-ACP + alpha-Kdo-(2->4)-alpha-Kdo-(2->6)-lipid IVA (P. gingivalis) <=> ACP + P. gingivalis Kdo2-lipid A (penta-acylated, bis-phosphorylated)
  unnamed reaction, rxn57894; MetaCyc RXN-22250; not balanced as written (CI:-1)
Vanillylamine + 9-methyldecanoyl-CoA <=> CoA + H+ + homodihydrocapsaicin
  unnamed reaction, rxn57895; dG'0 -5.4 +/- 0.6 kcal/mol (eQuilibrator); MetaCyc RXN-21141
ETF-Oxidized + valproyl-CoA <=> ETF-Reduced + (2E)-2-propylpent-2-enoyl-CoA
  unnamed reaction, rxn57896; MetaCyc RXN-21765
ADP-D-glycero-D-manno-heptose + alpha-D-Glu-(1->3)-[alpha-D-Glu-(1->6)]3-alpha-D,D-Hep-(1->3)-beta-L-Fuc-(1->3)-alpha-D-GlcNAc-diphospho-ditrans,octacis-undecaprenol <=> ADP + H+ + alpha-D,D-Hep-(1->3)-alpha-D-Glu-(1->3)-[alpha-D-Glu-(1->6)]3-alpha-D,D-Hep-(1->3)-beta-L-Fuc-(1->3)-alpha-D-GlcNAc-diphospho-ditrans,octacis-undecaprenol
  unnamed reaction, rxn57897; MetaCyc RXN2DNV-23
H2O + a (12S)-12-methyltetradecanoyl-[acp] <=> H+ + ACP + 12-Methyltetradecanoic acid
  unnamed reaction, rxn57898; MetaCyc RXN-21716; not balanced as written (MI:C:-3/H:-4/N:-1/O:-1/R:-1|CI:-2)
a (3R)-3-hydroxy-10-methylundecanoyl-[acp] <=> H2O + a (2E)-10-methylundec-2-enoyl-[acp]
  unnamed reaction, rxn57899; MetaCyc RXN-21692
H2O + a fatty acyl-[acyl-carrier protein] <=> H+ + ACP + Fatty-Acids
  unnamed reaction, rxn57900; MetaCyc RXN-7902; not balanced as written (MI:C:-3/H:-3/N:-1/O:-1/R:-1|CI:-1)
H+ + Malonyl-CoA + a myristoyl-[acp domain within a fatty acid synthase] <=> CoA + CO2 + a 3-oxohexadecanoyl-[acp domain within a fatty acid synthase]
  unnamed reaction, rxn57901; MetaCyc RXN66-639
NADP + a (3R)-3-hydroxy-4-methylpentanoyl-[acp] <=> NADPH + H+ + a 4-methyl-3-oxopentanoyl-[acp]
  unnamed reaction, rxn57902; MetaCyc RXN-21676
H2O => NH3 + H+ + Chorismate
  unnamed reaction, rxn57903; MetaCyc RXN-22713; not balanced as written (MI:C:-10/H:-11/N:-1/O:-5)
(3S,4S)-4-amino-3-hydroxydodecanoyl-[L-seryl-carrier protein ClbE] <=> H+ + (4S,5S)-4-hydroxy-5-octylpyrrolidin-2-one + a holo-[L-seryl-carrier protein ClbE]
  unnamed reaction, rxn57904; MetaCyc RXN-23368
NADP + a (3R)-3-hydroxyoctanoyl-[acp domain within a fatty acid synthase] <=> NADPH + H+ + a 3-oxooctanoyl-[acp domain within a fatty acid synthase]
  unnamed reaction, rxn57905; MetaCyc RXN66-623
Malonyl-acyl-carrierprotein- + a 9-methyldecanoyl-[acyl-carrier protein] <=> CO2 + ACP + a 11-methyl-3-oxododecanoyl-[acp]
  unnamed reaction, rxn57906; MetaCyc RXN-21659
H2O + a 5-carboxycytosine in DNA <=> DNA-containing-a-Apyrimidinic-Sites + 5-carboxycytosine
  unnamed reaction, rxn57907; MetaCyc RXN-23271
NADP + a (12S)-12-methyltetradecanoyl-[acp] <=> NADPH + H+ + a (2E,12S)-12-methyltetradec-2-enoyl-[acp]
  unnamed reaction, rxn57908; MetaCyc RXN-21643
1-Palmitoylglycerol 3-phosphate + ACYL-COA <=> CoA + a 1-palmitoyl-2-acyl-sn-glycerol 3-phosphate
  unnamed reaction, rxn57909; MetaCyc RXN-20565
Menaquinols + 2 an oxidized type I cytochrome c3 <=> 2 H+ + Menaquinones + 2 a reduced type I cytochrome c3
  unnamed reaction, rxn57910; MetaCyc RXN-23228
H+ + alpha-Kdo-(2->4)-alpha-Kdo-(2->6)-lipid IVA (Brucella) + a 27-hydroxyoctacosanoyl-[acp] <=> ACP + alpha-Kdo-(2->4)-alpha-Kdo-(2->6)-(27-hydroxyoctacosanoyl)-lipid IVA (Brucella)
  unnamed reaction, rxn57911; MetaCyc RXN2B4Q-66; not balanced as written (CI:-1)
NADP + a (3R,10S)-3-hydroxy-10-methyldodecanoyl-[acp] <=> NADPH + H+ + a (10S)-10-methyl-3-oxododecanoyl-[acp]
  unnamed reaction, rxn57912; MetaCyc RXN-21626
Descarbamoylnovobiocin + 1H-pyrrole-2-carbonyl-[CloN1 prolyl-carrier protein] <=> 5'''-demethylclorobiocin + a holo-[CloN1 prolyl-carrier protein]
  unnamed reaction, rxn57913; MetaCyc RXN-23160; not balanced as written (MI:C:-1/Cl:1/H:-3)
3 O2 + 3 Reduced flavin + 7-methylmellein <=> 4 H2O + 4 H+ + 3 Flavin + 7-carboxymellein
  unnamed reaction, rxn57914; MetaCyc RXN-21097
H2O + Glutaral + 2 Oxidized-ferredoxins <=> 3 H+ + 5-Oxopentanoate + 2 Reduced-ferredoxins
  unnamed reaction, rxn57915; MetaCyc RXN-21607
Glycolate + 2 Cytochromes-C-Oxidized <=> Glyoxalate + 2 H+ + 2 Cytochromes-C-Reduced
  unnamed reaction, rxn57916; MetaCyc RXN-23099
ATP + H+ + (7R,11S,16S)-7-hydroxy-ent-kauran-11,16-epoxy-19-oate <=> PPi + (7R,11S,16S)-7-hydroxy-ent-kauran-11,16-epoxy-19-oyl-AMP
  unnamed reaction, rxn57917; MetaCyc RXN-21745
Apocytochromes-c + an [oxidized DsbA protein] <=> an apo-[c-type cytochrome] with a dislufide bridge + a [reduced DsbA protein]
  unnamed reaction, rxn57918; MetaCyc RXN-21426; not balanced as written (MI:+:1/H:-1|CI:-1)
UDP-glucose + alpha-Kdo-(2->4)-alpha-Kdo-(2->6)-lipid A (Brucella) <=> UDP + H+ + beta-Glc-(1->4)-Kdo-(2->4)-Kdo-(2->6)-[lipid A] (Brucella)
  unnamed reaction, rxn57919; dG'0 -1.4 +/- 0.6 kcal/mol (eQuilibrator); MetaCyc RXN2B4Q-65
Cytochromes-C-Reduced + an oxidized cytochrome cm552 <=> Cytochromes-C-Oxidized + a reduced cytochrome cm552
  unnamed reaction, rxn57920; MetaCyc RXN-13572; not balanced as written (CPDFORMERROR)
ATP + NADPH + H+ + 3-Methyl-2-oxobutanoate + a holo PCP1 domain within [HctF NRPS] <=> NADP + PPi + AMP
  unnamed reaction, rxn57921; MetaCyc RXN-23063; not balanced as written (MI:C:-19/H:-34/N:-3/O:-10/P:-1/R:-2/S:-1)
GDP-beta-L-fucose + beta-D-Gal-(1->3)-alpha-D-GalNAc-(1->3)-alpha-D-GlcNAc-PP-Und <=> GDP + H+ + alpha-L-Fuc-(1->2)-beta-D-Gal-(1->3)-alpha-D-GalNAc-(1->3)-alpha-D-GlcNAc-PP-undecaprenol
  unnamed reaction, rxn57922; dG'0 -2.1 +/- 0.6 kcal/mol (eQuilibrator); MetaCyc RXN-22160
cysteine-AMP + a holo [ClbK polyketide synthase] <=> AMP + H+
  unnamed reaction, rxn57923; MetaCyc RXN-21127; not balanced as written (MI:C:-17/H:-32/N:-4/O:-9/P:-1/R:-2/S:-2|CI:-1)
an (S)-4-chloro-3-hydroxy-3-methylglutaryl-ACPI domain within [CurA pks] <=> H2O + a 4-chloro-3-methylpent-2-enedioyl-ACPI domain within [CurA pks]
  unnamed reaction, rxn57924; MetaCyc RXN-23042
GDP-mannose + {[alpha-D-Man-(1->2)-alpha-D-Man-(1->2)]-alpha-D-Man-(1->6)}60-(Man9GlcNAc2-[protein] <=> H+ + GMP
  unnamed reaction, rxn57926; MetaCyc RXN-22693; not balanced as written (MI:C:-296/H:-492/N:-4/O:-245/P:-1/R:-3)
2 NADPH + 3 H+ + Malonyl-CoA + myristoyl-D-asparaginyl-L-alanyl-[ClbB polyketide synthase] <=> H2O + 2 NADP + CoA + CO2 + myristoyl-D-asparaginyl-butan-2-aminyl-acetyl-[ClbB polyketide synthase]
  unnamed reaction, rxn57927; MetaCyc RXN-21108
NADPH + Peptidyl-Carrier-Protein-L-proline + Trp-Tryptophanyl-Carrier-Proteins <=> H2O + NADP + H+ + 2 ACP + (S)-3-(indol-3-ylmethyl)-6,7,8,8a-tetrahydropyrrolo[1,2-a]pyrazin-1-one
  unnamed reaction, rxn57928; MetaCyc RXN-22947; not balanced as written (MI:C:-6/H:-8/N:-2/O:-2/R:-2|CI:-4)
(6E)-7-(4-hydroxyphenyl)-3,5-dioxohept-6-enoyl-[styrylpyrone synthase] <=> H+ + Bis-noryangonin + Polyketide-ACP-Proteins
  unnamed reaction, rxn57929; MetaCyc RXN-21008
NADP + an S-lactoyl-[pyruvoyl-carrier protein] <=> NADPH + H+ + a pyruvoyl-[pyruvoyl-carrier protein]
  unnamed reaction, rxn57930; MetaCyc RXN-22854
Sucrose + Maltose <=> D-Fructose + Amylotriose
  unnamed reaction, rxn57931; dG'0 -2.1 +/- 1.7 kcal/mol (dGPredictor); MetaCyc RXN-23250